A human disease entry

## Genes
- ABCC9 (ATP binding cassette subfamily C member 9)

This disease is Cantu syndrome.
KEGG disease H02876
Category: Congenital malformation

Cantu syndrome is a rare autosomal dominant disorder characterized by congenital hypertrichosis, neonatal macrosomia, a distinct osteochondrodysplasia, and cardiomegaly. It has been reported that mutations in ABCC9 cause this syndrome. ABCC9 encodes a subunit of ATP-sensitive potassium channels.

## Classification
- Human diseases in ICD-11 classification > 20 Developmental anomalies > Multiple developmental anomalies or syndromes > LD2F  Syndromes with multiple structural anomalies, without predominant body system involvement

## Cross-references
- ICD-11: LD2F.1Y
- MeSH: C535572
- OMIM: 239850

## References
- Harakalova M et al. Dominant missense mutations in ABCC9 cause Cantu syndrome. Nat Genet 44:793-6 (2012) doi:10.1038/ng.2324
- van Bon BW et al. Cantu syndrome is caused by mutations in ABCC9. Am J Hum Genet 90:1094-101 (2012) doi:10.1016/j.ajhg.2012.04.014
